Dihydroxynaphthalene (DHN) melanin synthesis pathway in B
The Destructive Fungal Pathogen Botrytis cinerea—Insights from Genes Studied with Mutant Analysis. Nicholas Cheung, et al. Pathogens. 2020 Nov;9(11):923. PMC7695001, F5

Dihydroxynaphthalene (DHN) melanin synthesis pathway in B. cinerea.

Automatic matches of the figure's words to Homo sapiens gene names (unchecked): POU3F2, POU3F3
